Pathway: riboflavin biosynthesis
Organism: Leptospira biflexa serovar Patoc (strain Patoc 1 / Ames)

Class: Cofactor biosynthesis

Sub-pathway: riboflavin from 2-hydroxy-3-oxobutyl phosphate and 5-amino-6-(D-ribitylamino)uracil
Step 1 of 2: 6,7-dimethyl-8-ribityllumazine synthase, gene ribH (LBF_2086), UniProt B0SB77, EC 2.5.1.78
  (2S)-2-hydroxy-3-oxobutyl phosphate + 5-amino-6-(D-ribitylamino)uracil = 6,7-dimethyl-8-(1-D-ribityl)lumazine + phosphate + 2 H2O + H(+) [RHEA:26152]
  Evidence for the pathway: by sequence model
